Peptidyl-tyrosine sulfation 2 (Mouse)
GO-CAM causal activity model. Organism: Mus musculus.
Gene products: Slc35b2, Slc35b3, Tpst2

Activities:
1. 3'-phosphoadenosine 5'-phosphosulfate transmembrane transporter activity, enabled by Slc35b2 [PMID 20011239]
   ends in: Golgi lumen (part of trans-Golgi network) [PMID 20011239]
   occurs in: Golgi membrane (part of trans-Golgi network) [PMID 20011239]
   output: 3'-phosphonato-5'-adenylyl sulfate(4-) (located in Golgi lumen (part of trans-Golgi network))
   part of: peptidyl-tyrosine sulfation [PMID 20011239]; 5'-adenylyl sulfate transmembrane transport [PMID 20011239]
   primary input: 3'-phosphonato-5'-adenylyl sulfate(4-) [PMID 20011239]
   starts from: cytosol [PMID 20011239]

2. 3'-phosphoadenosine 5'-phosphosulfate transmembrane transporter activity, enabled by Slc35b3 [PMID 20011239]
   ends in: Golgi lumen (part of trans-Golgi network) [PMID 20011239]
   occurs in: Golgi membrane (part of trans-Golgi network) [PMID 20011239]
   output: 3'-phosphonato-5'-adenylyl sulfate(4-) (located in Golgi lumen (part of trans-Golgi network))
   part of: peptidyl-tyrosine sulfation [PMID 20011239]; 5'-adenylyl sulfate transmembrane transport [PMID 20011239]
   primary input: 3'-phosphonato-5'-adenylyl sulfate(4-) [PMID 20011239]
   starts from: cytosol [PMID 20011239]

3. protein-tyrosine sulfotransferase activity, enabled by Tpst2 [PMID 9733778]
   3'-phosphonato-5'-adenylyl sulfate(4-) (located in Golgi lumen (part of trans-Golgi network)) => adenosine 3',5'-bismonophosphate(4-)
   occurs in: Golgi lumen (part of trans-Golgi network) [PMID 20011239, PMID 3121635]
   part of: peptidyl-tyrosine sulfation [PMID 9733778]